Relations of Homo sapiens 3-oxocholoyl-CoA(4-) in HumanCyc, through Pathway Commons
Pathway Commons derived these pairs by rule from the database's reactions. Any PMIDs belong to those reactions, and may not test the pair.

3-oxocholoyl-CoA(4-) is produced from choloyl-CoA(4-).